ModelSEED model template for human. Each reaction is followed by the functional roles that bring it into a model.

H2O + Inositol 1,3-bisphosphate <=> Phosphate + Inositol 1-phosphate (rxn02388; conditional)
H2O + Inositol 1-phosphate => Phosphate + L-Inositol (rxn00881; conditional)
  requires: Inositol-1-monophosphatase (EC 3.1.3.25)
ATP + L-Inositol <=> ADP + H+ + Inositol 1-phosphate (rxn00878; conditional)
ATP + Inositol 3,4,5,6-tetrakisphosphate <=> ADP + H+ + Inositol 1,3,4,5,6-pentakisphosphate (rxn02490; conditional)
ATP + Inositol 1,3,4,6-tetrakisphosphate <=> ADP + H+ + Inositol 1,3,4,5,6-pentakisphosphate (rxn02489; conditional)
ATP + Inositol 1,4,5,6-tetrakisphosphate <=> ADP + H+ + Inositol 1,3,4,5,6-pentakisphosphate (rxn04041; conditional)
  requires: inositol-polyphosphate multikinase (EC 2.7.1.151)
ATP + 5-Dehydro-2-deoxy-D-gluconate <=> ADP + H+ + DKHP (rxn03023; conditional)
  requires: 5-dehydro-2-deoxygluconokinase (EC 2.7.1.92)
DKHP <=> Glycerone-phosphate + 3-Oxopropanoate (rxn01176; conditional)
  requires: 5-keto-2-deoxy-D-gluconate-6 phosphate aldolase [form 2] (EC 4.1.2.29) OR 5-keto-2-deoxy-D-gluconate-6 phosphate aldolase (EC 4.1.2.29)
D-glucose-6-phosphate <=> Inositol 3-phosphate (rxn05072; conditional)
H2O + Inositol 3-phosphate => Phosphate + L-Inositol (rxn00883; conditional)
  requires: Inositol-1-monophosphatase (EC 3.1.3.25)
NAD + L-Inositol <=> NADH + H+ + 2-Inosose (rxn00879; conditional)
  requires: Myo-inositol 2-dehydrogenase (EC 1.1.1.18) OR inositol 2-dehydrogenase (EC 1.1.1.18)
2-Inosose => H2O + DKDI (rxn02007; conditional)
  requires: Inosose dehydratase (EC 4.2.1.44)
ATP + 1-Phosphatidyl-1D-myo-inositol 5-phosphate <=> ADP + H+ + Phosphatidylinositol-4,5-bisphosphate (rxn06977; conditional)
  requires: 1-phosphatidylinositol-5-phosphate 4-kinase (EC 2.7.1.149)
H2O + Phosphatidylinositol-4,5-bisphosphate <=> Phosphate + Phosphatidylinositol 4-phosphate (rxn06682; conditional)
ATP + Phosphatidylinositol 4-phosphate <=> ADP + H+ + Phosphatidylinositol-4,5-bisphosphate (rxn06389; conditional)
ATP + Phosphatidylinositol-4,5-bisphosphate <=> ADP + H+ + Phosphatidylinositol-3,4,5-trisphosphate (rxn06721; conditional)
H2O + Phosphatidylinositol-3,4,5-trisphosphate <=> Phosphate + Phosphatidylinositol-4,5-bisphosphate (rxn06716; conditional)
5-Deoxy glucuronic acid <=> DKH (rxn12146; conditional)
  requires: 5-deoxy-glucuronate isomerase (EC 5.3.1.-)
H2O + DKDI => H+ + 5-Deoxy glucuronic acid (rxn12147; conditional)
  requires: Epi-inositol hydrolase (EC 3.7.1.-)
alpha-D-Glucose 6-phosphate <=> Inositol 3-phosphate (rxn15668; gapfilling)
CTP + H+ + Inositol 3-phosphate <=> PPi + CDP-1L-myo-inositol (rxn16512; gapfilling)
Inositol 3-phosphate + CDP-1L-myo-inositol => CMP + H+ + Bis(1L-myo-inositol)-3,1'-phosphate 1-phosphate (rxn16513; gapfilling)
beta-D-Glucose 6-phosphate <=> Inositol 3-phosphate (rxn15669; gapfilling)
NAD + D-chiro-Inositol <=> NADH + H+ + 1-Keto-D-chiro-inositol (rxn16798; gapfilling)
1-Keto-D-chiro-inositol <=> 2-Inosose (rxn16799; gapfilling)
NAD + scyllo-Inositol <=> NADH + H+ + 2-Inosose (rxn16800; gapfilling)
NADP + scyllo-Inositol <=> NADPH + H+ + 2-Inosose (rxn16801; gapfilling)
H2O + Inositol 4-phosphate => Phosphate + L-Inositol (rxn00882; conditional)
  requires: Inositol-1-monophosphatase (EC 3.1.3.25)
S-Adenosyl-L-methionine + L-Inositol <=> S-Adenosyl-homocysteine + H+ + 1-O-Methyl-myo-inositol (rxn00884; conditional)
S-Adenosyl-L-methionine + L-Inositol <=> S-Adenosyl-homocysteine + H+ + 3-O-Methyl-myo-inositol (rxn00885; conditional)
H2O + Inositol 1,4-bisphosphate <=> Phosphate + Inositol 4-phosphate (rxn02434; conditional)
H2O + Ins(1,4,5)P3 <=> Phosphate + Inositol 1,4-bisphosphate (rxn02435; conditional)
H2O + Inositol 1,3,4-trisphosphate <=> Phosphate + Inositol 3,4-bisphosphate (rxn02455; conditional)
H2O + Inositol 3,4-bisphosphate <=> Phosphate + Inositol 3-phosphate (rxn03035; conditional)
ATP + Inositol 1,3,4-trisphosphate <=> ADP + H+ + Inositol 1,3,4,5-tetrakisphosphate (rxn02456; conditional)
H2O + Inositol 1,3,4,5-tetrakisphosphate <=> Phosphate + Inositol 1,3,4-trisphosphate (rxn02458; conditional)
ATP + Inositol 1,3,4-trisphosphate <=> ADP + H+ + Inositol 1,3,4,6-tetrakisphosphate (rxn02457; conditional)
ATP + Ins(1,4,5)P3 <=> ADP + H+ + Inositol 1,3,4,5-tetrakisphosphate (rxn02460; conditional)
H2O + Inositol 1,3,4,5-tetrakisphosphate <=> Phosphate + Ins(1,4,5)P3 (rxn02461; conditional)
ATP + Ins(1,4,5)P3 <=> ADP + H+ + Inositol 1,4,5,6-tetrakisphosphate (rxn04040; conditional)
  requires: inositol-polyphosphate multikinase (EC 2.7.1.151)
ATP + 1-Phosphatidyl-myo-inositol <=> ADP + H+ + Phosphatidylinositol 4-phosphate (rxn06365; conditional)
  requires: 1-phosphatidylinositol 4-kinase (EC 2.7.1.67)
ATP + Phosphatidylinositol 4-phosphate <=> ADP + H+ + 1-Phosphatidyl-1D-myo-inositol 3,4-bisphosphate (rxn06972; conditional)
H2O + 1-Phosphatidyl-1D-myo-inositol 3,4-bisphosphate <=> Phosphate + 1-Phosphatidyl-1D-myo-inositol 3-phosphate (rxn07230; conditional)
H2O + 1-Phosphatidyl-1D-myo-inositol 3-phosphate <=> Phosphate + 1-Phosphatidyl-myo-inositol (rxn06367; conditional)
ATP + 1-Phosphatidyl-myo-inositol <=> ADP + H+ + 1-Phosphatidyl-1D-myo-inositol 3-phosphate (rxn06366; conditional)
ATP + 1-Phosphatidyl-1D-myo-inositol 3-phosphate <=> ADP + H+ + 1-Phosphatidyl-1D-myo-inositol 3,5-bisphosphate (rxn06976; conditional)
2 ATP + 1-Phosphatidyl-1D-myo-inositol 3-phosphate <=> 2 ADP + 2 H+ + Phosphatidylinositol-3,4,5-trisphosphate (rxn11999; gapfilling)
H2O + Phosphatidylinositol-3,4,5-trisphosphate => Phosphate + 1-Phosphatidyl-1D-myo-inositol 3,4-bisphosphate (rxn16668; gapfilling)

These steps belong to the pathway Inositol phosphate metabolism.